MARCKSL1 (MARCKS-like 1)
Signalling relations curated in SPIKE. Organism: Homo sapiens.

Upstream: ATM regulates (effect not stated) MARCKSL1 by phosphorylation [Matsuoka 2007, PMID 17525332]
Interacts with: DCTN2 (IP) [PMID 16189514]